L-ascorbate biosynthesis I (L-galactose pathway) (MetaCyc pathway)

10 reactions in ModelSEED biochemistry, ordered through shared intermediates.

1. D-mannose-6-phosphate <=> D-Mannose1-phosphate
  D-mannose 6-phosphate 1,6-phosphomutase, rxn01329; EC 5.4.2.8; dG'0 1.3 +/- 0.9 kcal/mol (openTECR)
2. GTP + H+ + D-Mannose1-phosphate <=> PPi + GDP-mannose
  GTP:alpha-D-mannose-1-phosphate guanylyltransferase, rxn00641; EC 2.7.7.13; dG'0 -0.6 +/- 0.0 kcal/mol (openTECR)
3. GDP-mannose <=> GDP-L-galactose
  GDP-mannose 3,5-epimerase, rxn00643; EC 5.1.3.18; dG'0 0.4 +/- 0.0 kcal/mol (openTECR)
4. Phosphate + GDP-L-galactose <=> GDP + H+ + alpha-L-galactose-1-phosphate
  GDP-L-galactose phosphorylase, rxn27009; EC 2.7.7.69; dG'0 -3.5 +/- 1.5 kcal/mol (dGPredictor)
5. H2O + alpha-L-galactose-1-phosphate => Phosphate + beta-L-galactose
  RXNQT-4142.c, rxn27010; EC 3.1.3.-; dG'0 -5.2 +/- 0.4 kcal/mol (eQuilibrator)
6. NAD + beta-L-galactose <=> NADH + H+ + L-Galactono-1,4-lactone
  L-galactose 1-dehydrogenase, rxn23754; EC 1.1.1.316; dG'0 -3.7 +/- 1.2 kcal/mol (openTECR)
7. L-Galactono-1,4-lactone + 2 Cytochromes-C-Oxidized <=> L-Ascorbate + 3 H+ + 2 Cytochromes-C-Reduced
  L-galactonolactone dehydrogenase, rxn19746; EC 1.3.2.3
8. D-mannose-6-phosphate <=> beta-D-Fructose 6-phosphate
  D-mannose-6-phosphate aldose-ketose-isomerase, rxn15270; EC 5.3.1.8; dG'0 0.7 +/- 0.3 kcal/mol (openTECR)
9. NAD + L-Galactose <=> NADH + H+ + L-Galactono-1,4-lactone
  L-galactose:NAD+ 1-oxidoreductase, rxn07490; EC 1.1.1.122, 1.1.1.316; dG'0 -3.7 +/- 1.2 kcal/mol (openTECR)
10. H2O + alpha-L-galactose-1-phosphate => Phosphate + L-Galactose
  unnamed reaction, rxn46121; EC 3.1.3.93; dG'0 -5.2 +/- 0.4 kcal/mol (eQuilibrator)

Classes: Ascorbate Biosynthesis; Vitamin Biosynthesis; Cofactor, Prosthetic Group, Electron Carrier, and Vitamin Biosynthesis

Contains: D-mannose degradation; mannitol biosynthesis